Metabolomic alterations in the blood plasma of older adults with mild cognitive impairment and Alzheimer’s disease (from the Nakayama Study)
Metabolomic alterations in the blood plasma of older adults with mild cognitive impairment and Alzheimer’s disease (from the Nakayama Study). Tomoki Ozaki, et al. Sci Rep. 2022;12:15205. PMC9458733, F4

Polyamine pathway and urea cycle. (A) The polyamine pathway in mammalian cells (33,586,680 Fig. ) ARG1: arginase1, ARG2 arginase2, ODC ornithine decarboxylase, SRM spermidine synthase, SMS spermine synthase, SMOX spermine oxidase, AZIN1 antizyme inhibitor 1, OAZ1 ornithine decarboxylase antizyme 1, SSAT1 spermidine/spermine N1-acetyltransferase 1, NOS nitric oxide synthase, ASL argininosuccinate lyase, ASS argininosuccinate synthase. (B) Urea cycle (31,978,055 Fig. ) NAG N-acetyl glutamate, NAGS N-acetylglutamate synthase, CPS1 carbamoyl phosphate synthetase I, OAT ornithine aminotransferase, ornithine aminotransferase, ODC1 ornithine decarboxylase 1, OTC ornithine transcarbamylase.

Automatic matches of the figure's words to Homo sapiens gene names (unchecked): AZIN1, AZIN2, OAZ1, OAZ2, OAZ3, ARG1, ARG2, SRM, SMS, NAGS, OTC, SMOX, ASL, CPS1, OAT
